Type: chemical
Organism: Homo sapiens

Targets:
[this chemical] down-regulates MAPK11 by chemical inhibition. Other
[this chemical] down-regulates MAPK14 by chemical inhibition. PMID 11892915
[this chemical] down-regulates the activity of MAPK14 by chemical inhibition. PMID 22037378

Regulator: VX-745
Identifier: CHEBI:90528